Relations of Homo sapiens GABARAPL3 in Comparative Toxicogenomics Database, through Pathway Commons
Gene-to-gene relations here were derived automatically, often by joining two papers through a shared chemical. They need not mean that one gene acts on the other.

GABARAPL3 is affected by 1,4-phenylenediamine [PMID 16314067]; 5-aza-2'-deoxycytidine [PMID 19194470]; 5-azacytidine [PMID 19194470]; Arsenic [PMID 25304211]; CGP 52608 [PMID 28238834]; all-trans-retinoic acid [PMID 16249480]; copper(II) chloride [PMID 17211630]; cytarabine [PMID 19194470]; isoflavones [PMID 17374662]; nickel sulfate [PMID 16314067]; valproic acid [PMID 19101580].
GABARAPL3 is in a complex with RORA.